Type: protein
Organism: Homo sapiens

Curated causal relations that act on it:
- DNA_damage (stimulus) up-regulates [this protein] (indirect).
  Evidence (PMID 24086043): TC-NER is initiated by RNA polymerase stalled at a lesion with the help of TC-NER specific factors CSA, CSB, and [this protein].

Regulated entity: XAB2
Identifier: Q9HCS7
Protein name: Pre-mRNA-splicing factor SYF1